Relations of Homo sapiens MTERF1 in Comparative Toxicogenomics Database, through Pathway Commons

MTERF1 is affected by N(alpha)-methyl-L-tryptophan [PMID 31054353]; aflatoxin M1 [PMID 30928695]; cannabidiol [PMID 27714895]; copper(II) sulfate [PMID 19549813]; cyclosporin A [PMID 20106945, 25562108]; dicrotophos [PMID 28302478]; doxorubicin [PMID 29803840]; folic acid [PMID 21867686]; formaldehyde [PMID 20655997]; leflunomide [PMID 28988120, 29427785]; methyl methanesulfonate [PMID 23649840]; ribonucleotide; rotenone [PMID 29955902].